MNXR153127: C 3 sterol keto reductase 4 methylzymosterol

Reaction: 3-dehydro-4alpha-methylzymosterol (MNXM1371246) + NADPH (MNXM738702) = NADP(+) (MNXM5) + 4 methylzymosterol (MNXM731874)
Not balanced or not checked.
Compounds:
- 3-dehydro-4alpha-methylzymosterol (MNXM1371246; chebi:136486), C28H44O, charge 0, SMILES CC(C)=CCC[C@@H](C)[C@H]1CC[C@H]2C3=C(CC[C@]12C)[C@@]1(C)CCC(=O)[C@@H](C)[C@@H]1CC3
- NADPH (MNXM738702; chebi:57783), C21H26N7O17P3, charge -4, SMILES NC(=O)C1=CN([C@@H]2O[C@H](COP(=O)([O-])OP(=O)([O-])OC[C@H]3O[C@@H](N4C=NC5=C4N=CN=C5N)[C@H](OP(=O)([O-])[O-])[C@@H]3O)[C@@H](O)[C@H]2O)C=CC1
- NADP(+) (MNXM5; chebi:58349), C21H25N7O17P3, charge -3, SMILES NC(=O)C1=CC=C[N+]([C@@H]2O[C@H](COP(=O)([O-])OP(=O)([O-])OC[C@H]3O[C@@H](N4C=NC5=C4N=CN=C5N)[C@H](OP(=O)([O-])[O-])[C@@H]3O)[C@@H](O)[C@H]2O)=C1
- 4 methylzymosterol (MNXM731874; biggM:4mzym)
EC numbers: 1.1.1.270 (3beta-hydroxysteroid 3-dehydrogenase)

The same reaction in each source database:
- BiGG C3STKR1 (C 3 sterol keto reductase 4 methylzymosterol): Nicotinamide adenine dinucleotide phosphate + 4 methylzymosterol C28H46O = H+ + Nicotinamide adenine dinucleotide phosphate - reduced + 4 Methylzymosterol intermediate 2 C28H44O
